Organism: Homo sapiens
EC: 3.1.3.16
Location: Cytoplasmic
General function: Involved in catalytic activity
Specific function: Enzyme with a broad specificity. Negatively regulates TGF-beta signaling through dephosphorylating SMAD2 and SMAD3, resulting in their dissociation from SMAD4, nuclear export of the SMADs and termination of the TGF-beta-mediated signaling.
Domains: PP2C (PF00481), PP2C_C (PF07830)

Reactions
A phosphoprotein + Water = a protein + Phosphate (experimental data)

Associated metabolites
Magnesium; Manganese; Phosphate; Calcium; Water; TGF-beta

Pathways
MAPK signaling pathway (map04010)

Gene Ontology
Biological process: positive regulation of transcription, DNA-dependent; negative regulation of transcription from RNA polymerase II promoter; positive regulation of I-kappaB kinase/NF-kappaB cascade; transcription initiation from RNA polymerase II promoter; cell cycle arrest; negative regulation of transforming growth factor beta receptor signaling pathway; transforming growth factor beta receptor signaling pathway; insulin receptor signaling pathway; peptidyl-threonine dephosphorylation; Wnt receptor signaling pathway; negative regulation of SMAD protein complex assembly; positive regulation of Wnt receptor signaling pathway
Cellular component: neuron projection; cytosol; nucleoplasm; voltage-gated calcium channel complex
Component: protein complex; macromolecular complex; protein serine/threonine phosphatase complex
Function: binding; hydrolase activity, acting on ester bonds; catalytic activity; hydrolase activity; metal ion binding; transition metal ion binding; phosphoric ester hydrolase activity; phosphatase activity; magnesium ion binding; manganese ion binding; cation binding; phosphoprotein phosphatase activity; ion binding; protein serine/threonine phosphatase activity
Molecular function: signal transducer activity; calmodulin-dependent protein phosphatase activity; manganese ion binding; magnesium ion binding
Process: cellular metabolic process; phosphorus metabolic process; phosphate metabolic process; metabolic process; dephosphorylation; protein amino acid dephosphorylation

References
PMID 15489334, PMID 19690332, PMID 19054851, PMID 1311954, PMID 9707433, PMID 9003755

Protein: Protein phosphatase 1A (gene PPM1A, UniProt P35813, HMDBP08792, locus 14q23.1); also called PP2C-alpha, Protein phosphatase 2C isoform alpha, Protein phosphatase IA